# 5-hydroxytryptamine 1F receptor (gene 5htr1f, UniProt Q8MI11, BMDBP02214)

Organism: Bos taurus
Type: enzyme
General function: Involved in G-protein coupled receptor activity

## Associated metabolites
Serotonin